Organism: Mus musculus

Ligands in cell-cell communication lists:
- Zp3 (Zona pellucida sperm-binding protein 3): listed by NicheNet v1; predicted

Receptor: Zp2
Protein name: Zona pellucida sperm-binding protein 2